Insulin/insulin-like growth factor-1 (IGF-1) signaling (IIS) is a major candidate pathway in human longevity
Discovery of Functional Gene Variants Associated With Human Longevity: Opportunities and Challenges. Cagdas Tazearslan, et al. J Gerontol A Biol Sci Med Sci. 2012 Apr;67A(4):376-383. PMC3309874, Figure 1

Insulin/insulin-like growth factor-1 (IGF-1) signaling (IIS) is a major candidate pathway in human longevity. Binding of IGF-1 or insulin (INS) initiates the evolutionarily conserved IRS–PI3K–AKT signaling cascade to phosphorylate Forkhead transcription factor FOXO. When phosphorylated, FOXO is retained in the cytoplasm. Mutations perturbing the IIS pathway reduce phosphorylation of FOXO, enabling it to enter the nucleus and regulate transcription of diverse genes that collectively contribute to the extension of life span. The role of reduced IIS in life-span extension is well-established in model organisms from yeast to mammals, suggesting that altered IIS may also influence human life span. Human population studies established genetic associations between some of the IIS genes (,), for example, IGF1R, AKT, FOXO3a, and longevity, supporting the role of IIS pathway in human longevity.

Automatic matches of the figure's words to Homo sapiens gene names (unchecked): INS, IGF1, IRS1, IGF1R, INSR
